Pathway figure: Differences in the anatomy of the pharynx and larynx of an adult (left) and an infant (right) and their effect on the pathway of aerosol particles (represented by pink dots)
Paper: Aerosol drug delivery to spontaneously-breathing preterm neonates: lessons learned. Federico Bianco, et al. Respir Res. 2021;22:71. PMC7908012, Fig. 1
Candidate Homo sapiens genes, from OCR of the figure and alias matching: LARGE1, C3, C5

Caption: Differences in the anatomy of the pharynx and larynx of an adult (left) and an infant (right) and their effect on the pathway of aerosol particles (represented by pink dots). Premature infants receive nebulization while lying in a cot or in an incubator (upper panel) whereas nebulization is normally administered to adults with the patient in a seated or erect position (lower panel). Thus, the anatomical differences between adult and neonate are compared for a lying down position in Fig. 1. This graphic highlights the main differences that make the pathway of aerosol particles more curvy in premature infants, potentially reducing the effective delivery of nebulized substance to the lungs.
